Exostosin-like 2 (gene EXTL2, UniProt Q9UBQ6, HMDBP06250, locus 1p21); also called Alpha-1,4-N-acetylhexosaminyltransferase EXTL2, Alpha-GalNAcT EXTL2, EXT-related protein 2, Glucuronyl-galactosyl-proteoglycan 4-alpha-N-acetylglucosaminyltransferase, Processed exostosin-like 2

Organism: Homo sapiens
Type: enzyme
EC: 2.4.1.223
Location: Processed exostosin-like 2:Secreted
General function: Involved in transferase activity, transferring hexosyl groups
Specific function: Glycosyltransferase required for the biosynthesis of heparan-sulfate and responsible for the alternating addition of beta-1-4-linked glucuronic acid (GlcA) and alpha-1-4-linked N-acetylglucosamine (GlcNAc) units to nascent heparan sulfate chains.
Domains: Glyco_transf_64 (PF09258)

Reactions
Uridine diphosphate-N-acetylglucosamine + beta-D-glucuronosyl-(1->3)-beta-D-galactosyl-(1->3)-beta-D-galactosyl-(1->4)-beta-D-xylosyl-proteoglycan = Uridine 5'-diphosphate + alpha-N-acetyl-D-glucosaminyl-(1->4)-beta-D-glucuronosyl-(1->3)-beta-D-galactosyl-(1->3)-beta-D-galactosyl-(1->4)-beta-D-xylosyl-proteoglycan (experimental data)
UDP-N-acetyl-D-glucosamine+ = UDP+ (experimental data; R05930)

Pathways
Glycosaminoglycan biosynthesis - heparan sulfate / heparin (map00534); heparan sulfate biosynthesis

Associated metabolites
Uridine diphosphate-N-acetylglucosamine; Uridine 5'-diphosphate (PMID 17139284, 17016423, 10592235)

Gene Ontology
Biological process: heparan sulfate proteoglycan biosynthetic process; N-acetylglucosamine metabolic process; UDP-N-acetylgalactosamine metabolic process
Cellular component: intrinsic to endoplasmic reticulum membrane; extracellular region; endoplasmic reticulum; integral to membrane
Component: intrinsic to organelle membrane; intrinsic to endoplasmic reticulum membrane; intrinsic to membrane; membrane part; cell part
Function: transferase activity; catalytic activity; transferase activity, transferring glycosyl groups; transferase activity, transferring hexosyl groups
Molecular function: glucuronyl-galactosyl-proteoglycan 4-alpha-N-acetylglucosaminyltransferase activity; alpha-1,4-N-acetylgalactosaminyltransferase activity; metal ion binding

References
PMID 14702039, PMID 9473480, PMID 10639137, PMID 9450183, PMID 10318803